COBL (cordon-bleu homolog (mouse))
Signalling relations curated in SPIKE. Organism: Homo sapiens.

- Interacts with: PACSIN1 (Y2H) [PMID 20936779]